lacto-series glycosphingolipids biosynthesis (MetaCyc pathway; reactions matched in BKMS-react)

- ceramide glucosyltransferase (EC 2.4.1.80) [Homo sapiens UGCG; Mus musculus Ugcg]: UDP-alpha-D-glucose + an N-acylsphingosine = UDP + a beta-D-glucosyl-N-acylsphingosine
   note: natural substrates, generic
   ids: KEGG R01497,R06275; MetaCyc CERAMIDE-GLUCOSYLTRANSFERASE-RXN,RXN-18272; BRENDA BR44252,BS378013
- lactosylceramide 1,3-N-acetyl-beta-D-glucosaminyltransferase (EC 2.4.1.206) [Homo sapiens B3GNT5; Mus musculus B3gnt5]: UDP-N-acetyl-alpha-D-glucosamine + beta-D-galactosyl-(1->4)-beta-D-glucosyl-(1<->1)-ceramide = UDP + N-acetyl-beta-D-glucosaminyl-(1->3)-beta-D-galactosyl-(1->4)-beta-D-glucosyl-(1<->1)-ceramide
   note: natural substrates, generic
   ids: KEGG R04493,R05971; MetaCyc 2.4.1.206-RXN; BRENDA BR47518
- glucosylceramide beta-1,4-galactosyltransferase (EC 2.4.1.274) [Homo sapiens B4GALT5, B4GALT6; Mus musculus B4galt5, B4galt6]: UDP-alpha-D-galactose + beta-D-glucosyl-(1<->1)-ceramide = UDP + beta-D-galactosyl-(1->4)-beta-D-glucosyl-(1<->1)-ceramide
   note: natural substrates, generic
   ids: KEGG R03354,R06276; MetaCyc RXN-12119; BRENDA BR49761
- lactosylceramide beta-1,3-galactosyltransferase (EC 2.4.1.179); N-acetyl-beta-D-glucosaminide beta-(1,3)-galactosyltransferase (EC 2.4.1.86) [Homo sapiens B3GALT1, B3GALT2; Mus musculus B3galt1, B3galt2]: UDP-galactose + lactotriaosylceramide = UDP + lactotetraosylceramide
   note: natural substrates, generic
   ids: MetaCyc 2.4.1.86-RXN; BRENDA BS355263
- type 1 galactoside alpha-(1,2)-fucosyltransferase (EC 2.4.1.69) [Homo sapiens FUT1, FUT2; Mus musculus Fut1, Fut2]: lactotetraosylceramide + GDP-beta-L-fucose = III2-alpha-fucosyllactotetraosylceramide + GDP + H+
   note: natural substrates, generic
   ids: MetaCyc GALACTOSIDE-2-L-FUCOSYLTRANSFERASE-RXN
- lactosylceramide alpha-2,3-sialyltransferase (EC 2.4.3.9) [Homo sapiens ST3GAL5; Mus musculus St3gal5]: CMP-N-acetyl-beta-neuraminate + lactotetraosylceramide = ganglioside 3'-isoLM1 + CMP + H+
   note: natural substrates, generic
   ids: MetaCyc RXN-18309
- beta-galactoside alpha-(2,6)-sialyltransferase (EC 2.4.3.1) [Homo sapiens ST6GAL1, ST6GAL2; Mus musculus St6gal1, St6gal2]: CMP-N-acetyl-beta-neuraminate + ganglioside 3'-isoLM1 = ganglioside 3,6'-isoLD1 + CMP + H+
   note: natural substrates
   ids: MetaCyc RXN-18310
Gene names in square brackets are Swiss-Prot proteins with that EC number.